O1a-O7a:*-C7a:R-R
KEGG reaction class RC00339 (atom-type changes at the reaction centre, the different atoms and the matched atoms)

Substrate-product pairs
  Alcohol / Acetic ester
  Alcohol / Ester
  Alcohol / alpha-Amino acid ester
  Alcohol / N5-Acyl-L-ornithine ester
  Alcohol / Alkyl cinnamate
  Monoterpenol / Monoterpenol acetate ester

Reactions
  Acetyl-CoA + Alcohol <=> CoA + Acetic ester (R00627)
  Acetic ester + H2O <=> Alcohol + Acetate (R00628)
  Ester + H2O <=> Alcohol + Carboxylate (R00630)
  Acetyl-CoA + Monoterpenol <=> CoA + Monoterpenol acetate ester (R03017)
  N5-Acyl-L-ornithine ester + H2O <=> N5-Acyl-L-ornithine + Alcohol (R04070)
  alpha-Amino acid ester + H2O <=> alpha-Amino acid + Alcohol (R04191)
  trans-Cinnamoyl beta-D-glucoside + Alcohol <=> Alkyl cinnamate + D-Glucose (R04411)

Orthologs
  alcohol O-acetyltransferase [EC:2.3.1.84] (K00664)
